Organism: Homo sapiens
Source: DisGeNet, disease

Members (3):
- BIRC5, GATA1, JAK3

Category: Acute Megakaryocytic Leukemias